Pathway figure: An expanded role of the tumor suppressor TSC1 in T cell tolerance
Paper: An expanded role of the tumor suppressor TSC1 in T cell tolerance. Xiao-Ping Zhong. Cell Cycle. 2012 Nov 1;11(21):3909-3910. PMC3507479, F1
Automatic matches of the figure's words to Homo sapiens gene names (unchecked): CD28, PLCG1, PDK1, RASGRP1, TSC2, TSC1, RHEB, EGR3, EGR2

Caption: Figure 1. TSC1/2-mTOR signaling in T cell activation and tolerance. TCR engagement activates PLCγ1, which hydrolyzes PIP2 to generate DAG and IP3, two important second messengers that trigger the activation of multiple signal cascades. IP3 triggers Ca2+ influx, which, in turn, induces the activation of the calcineurin-NFAT pathway. DAG associates and activates RasGRP1 and PKCθ, resulting in the activation of the Ras-Erk1/2-AP1 and IKK-NFκB pathways, respectively. CD28 provides costimulation and enhances PI3K-Akt activation. The Ca2+-NFAT pathway alone induces T cell anergy by increasing expression of anergy-promoting molecules. This pathway, in concert with DAG-mediated pathways, induces T cell activation. DGKs convert DAG to PA and, thus, inhibit T cell activation. In T cells, the RasGRP1-Ras-Erk1/2 pathway as well as the PI3K-Akt pathway, is important for mTORC1 and mTORC2 signaling. TSC1 inhibits mTORC1, but promotes mTORC2 signaling and is important for T cell survival, quiescence and anergy.
